Reaction: H(+) (MNXM1) + NADPH (MNXM738702) + 1-chloro-4-nitrosobenzene (MNXM9609) = NADP(+) (MNXM5) + 1-chloro-4-hydroxylaminobenzene (MNXM9608)
Mass and charge balanced.
Compounds:
- H(+) (MNXM1; mnx:PROTON), H, charge 1, SMILES [H+]
- NADPH (MNXM738702; chebi:57783), C21H26N7O17P3, charge -4, SMILES NC(=O)C1=CN([C@@H]2O[C@H](COP(=O)([O-])OP(=O)([O-])OC[C@H]3O[C@@H](N4C=NC5=C4N=CN=C5N)[C@H](OP(=O)([O-])[O-])[C@@H]3O)[C@@H](O)[C@H]2O)C=CC1
- 1-chloro-4-nitrosobenzene (MNXM9609; metacycM:CPD-9155), C6H4ClNO, charge 0, SMILES O=NC1=CC=C(Cl)C=C1
- NADP(+) (MNXM5; chebi:58349), C21H25N7O17P3, charge -3, SMILES NC(=O)C1=CC=C[N+]([C@@H]2O[C@H](COP(=O)([O-])OP(=O)([O-])OC[C@H]3O[C@@H](N4C=NC5=C4N=CN=C5N)[C@H](OP(=O)([O-])[O-])[C@@H]3O)[C@@H](O)[C@H]2O)=C1
- 1-chloro-4-hydroxylaminobenzene (MNXM9608; metacycM:CPD-9156), C6H6ClNO, charge 0, SMILES ONC1=CC=C(Cl)C=C1

The same reaction in each source database:
- MetaCyc: 1-chloro-4-hydroxylaminobenzene + NADP+ <= 1-chloro-4-nitrosobenzene + NADPH + H+
- ModelSEED: NADPH + H+ + 1-chloro-4-nitrosobenzene = NADP + 1-chloro-4-hydroxylaminobenzene

Names: RXN-8834.c

Source identifiers: MetaCyc RXN-8834, ModelSEED rxn25181
MetaNetX MNXR122511
